Selenocysteinyl-tRNA(Sec) biosynthesis in Methanosphaera stadtmanae (strain ATCC 43021 / DSM 3091 / JCM 11832 / MCB-3)

Class: Aminoacyl-tRNA biosynthesis

Sub-pathway: L-seryl-tRNA(Sec) from L-serine and tRNA(Sec)
Step 1 of 1: Serine--tRNA ligase, gene serS (Msp_1277), UniProt Q2NEU9, EC 6.1.1.11
  tRNA(Ser) + L-serine + ATP = L-seryl-tRNA(Ser) + AMP + diphosphate + H(+) [RHEA:12292]
  tRNA(Sec) + L-serine + ATP = L-seryl-tRNA(Sec) + AMP + diphosphate + H(+) [RHEA:42580]
  Location: Cytoplasm
  Function: Catalyzes the attachment of serine to tRNA(Ser). Is also able to aminoacylate tRNA(Sec) with serine, to form the misacylated tRNA L-seryl-tRNA(Sec), which will be further converted into selenocysteinyl-tRNA(Sec).
  Evidence for the pathway: by sequence model
